Investigating the Association between Flowering Time and Defense in the Arabidopsis thaliana-Fusarium oxysporum Interaction
Investigating the Association between Flowering Time and Defense in the Arabidopsis thaliana-Fusarium oxysporum Interaction. Rebecca Lyons, et al. PLoS One. 2015;10(6):e0127699. PMC4452756, F8

Diagram represents a highly simplified schematic of the transition to flowering in Arabidopsis thaliana and the transcriptional affect of F. oxysporum on flowering-time genes relevant to this study. During long days, the mobile signalling component FT travels from the leaf to the meristem to initiate flowering. The FLOWERING LOCUS C (FLC) antagonizes the flowering transition by repressing FT and other floral integrators. In winter annuals, FLC transcription is activated by the plant-specific protein FRIGIDA (FRI). FLC transcription is down-regulated by vernalization (exposure to prolonged cold) or by members of the autonomous pathway at ambient temperatures, allowing flowering to occur under conducive conditions.
